Equation: D-allulose = keto-D-fructose
Participants:
- D-allulose [D-psicose]: CHEBI:27605; formula C6H12O6, charge 0; SMILES O=C(CO)[C@H](O)[C@H](O)[C@H](O)CO
- keto-D-fructose: CHEBI:48095; formula C6H12O6, charge 0; SMILES O=C(CO)[C@@H](O)[C@H](O)[C@H](O)CO
Reaction SMILES (left to right): O=C(CO)[C@H](O)[C@H](O)[C@H](O)CO>>O=C(CO)[C@@H](O)[C@H](O)[C@H](O)CO
Status: approved, chemically balanced.

Enzymes curated in Swiss-Prot (9 proteins, 9 organisms):
- Agrobacterium fabrum (strain C58 / ATCC 33970) (Agrobacterium tumefaciens (strain C58)): dpe (A9CH28; experimental; PMID:16461638)
- Arthrobacter globiformis: DAE (A0A1L7NQ96; experimental; PMID:27713017, PMID:30279320)
- Cereibacter sphaeroides (Rhodobacter sphaeroides): (C1KKR1; experimental; PMID:19205890)
- Enterocloster bolteae (strain ATCC BAA-613 / DSM 15670 / CCUG 46953 / JCM 12243 / WAL 16351) (Clostridium bolteae): CLOBOL_00069 (A8RG82; experimental; PMID:23644747)
- Mesorhizobium japonicum (strain LMG 29417 / CECT 9101 / MAFF 303099) (Mesorhizobium loti (strain MAFF 303099)): mll3595 (Q98FW0; experimental; PMID:23470755)
- Methylomonas sp. (strain DH-1): AYM39_05640 (A0A172U6X0; experimental; PMID:33838083)
- Pseudomonas cichorii: (O50580; experimental; PMID:25655925)
- Ruminiclostridium cellulolyticum (strain ATCC 35319 / DSM 5812 / JCM 6584 / H10) (Clostridium cellulolyticum): Ccel_0941 (B8I944; experimental; PMID:21663329)
- Thermotoga maritima (strain ATCC 43589 / DSM 3109 / JCM 10099 / NBRC 100826 / MSB8): iolO (Q9WYP7; experimental; PMID:28258150)

Literature: PMID:30279320, PMID:22760176, PMID:21663329, PMID:23660703, PMID:16461638, PMID:25655925, PMID:23646168, PMID:19205890, PMID:22426981, PMID:27713017, PMID:23644747, PMID:23470755, PMID:17936787

Enzyme classification: EC 5.1.3.30, D-psicose 3-epimerase; EC 5.1.3.31, D-tagatose 3-epimerase
Cross-references: KEGG R10817; MetaCyc RXN-14365
Comment: Cited by: "Purification and characterization of D-tagatose 3-epimerase from Pseudomonas sp. ST-244." Itoh H., Okaya H., Khan A.R., Tajima S., Hayakawa S., Izumori K. Biosci. Biotechnol. Biochem. 58:2168-2171(1994)
Rhea entry RHEA:42360.
